flavin biosynthesis I (bacteria and plants)

Organisms with evidence: Arabidopsis thaliana col, Bacillus subtilis, Escherichia coli K-12 substr. MG1655
Source: MetaCyc

Reactions in order:
1. 4 H2O + GTP => 3 H+ + 2 phosphate + 2,5-diamino-6-(5-phospho-D-ribosylamino)pyrimidin-4(3H)-one + formate (EC 3.5.4.25; GTP-CYCLOHYDRO-II-RXN)
   enzyme: GTP cyclohydrolase II [Chlamydia trachomatis], encoded by ribBA (CT_731)
   enzyme: GTP cyclohydrolase II [Burkholderia glumae], encoded by toxB (Q8RS38)
   enzyme: GTP cyclohydrolase II [Escherichia coli], encoded by ribA (b1277); cofactors: Zn2+, Mg2+; inhibited by guanosine tetraphosphate, diphosphate (competitive), XTP; located in cytosol
   enzyme: GTP cyclohydrolase [Saccharomyces cerevisiae], encoded by RIB1 (YBL033C); cofactors: Zn2+
   enzyme: GTP cyclohydrolase [Arabidopsis thaliana], encoded by RIBBA (At5g64300)
2. H+ + H2O + 2,5-diamino-6-(5-phospho-D-ribosylamino)pyrimidin-4(3H)-one => 5-amino-6-(5-phospho-D-ribosylamino)uracil + ammonium (EC 3.5.4.26; RIBOFLAVINSYNDEAM-RXN)
   enzyme: diaminohydroxyphosphoribosylaminopyrimidine deaminase [Escherichia coli], encoded by ribD (b0414); located in cytosol
   enzyme: diaminohydroxyphosphoribosylaminopyrimidine deaminase [Arabidopsis thaliana], encoded by PyrD (At4g20960)
   enzyme: diaminohydroxyphosphoribosylaminopyrimidine deaminase [Burkholderia glumae], encoded by toxE (Q4VSI6)
3. 5-amino-6-(5-phospho-D-ribosylamino)uracil + NADPH + H+ => 5-amino-6-(5-phospho-D-ribitylamino)uracil + NADP+ (EC 1.1.1.193; RIBOFLAVINSYNREDUC-RXN)
   enzyme: 5-amino-6-(5-phosphoribosylamino)uracil reductase [Burkholderia glumae], encoded by toxE (Q4VSI6)
   enzyme: 5-amino-6-(5-phosphoribosylamino)uracil reductase [Escherichia coli], encoded by ribD (b0414); inhibited by isoniazid-NADP (uncompetitive), isoniazid-NADP (competitive); located in cytosol
   enzyme: 5-amino-6-(5-phosphoribosylamino)uracil reductase [Arabidopsis thaliana], encoded by PyrR (F4JBI5)
4. 5-amino-6-(5-phospho-D-ribitylamino)uracil + H2O => 5-amino-6-(D-ribitylamino)uracil + phosphate (EC 3.1.3.104; RIBOPHOSPHAT-RXN)
   enzyme: 5-amino-6-(5-phospho-D-ribitylamino)uracil phosphatase [Escherichia coli], encoded by yigB (b3812), ybjI (b0844); cofactors: Mg2+; located in cytosol
   enzyme: 5-amino-6-(5-phospho-D-ribitylamino)uracil phosphatase [Bacillus subtilis], encoded by ycsE (BSU04040); located in plasma membrane (sensu Gram-positive Bacteria)
5. D-ribulose 5-phosphate => H+ + formate + 1-deoxy-L-glycero-tetrulose 4-phosphate (EC 4.1.99.12; DIOHBUTANONEPSYN-RXN)
   enzyme: 3,4-dihydroxy-2-butanone 4-phosphate synthase [Meyerozyma guilliermondii], encoded by RIB3 (A5DHJ1); cofactors: Mg2+
   enzyme: 3,4 dihydroxy-2-butanone-4-phosphate synthase [Arabidopsis thaliana], encoded by RIBBA (At5g64300)
   enzyme: 3,4-dihydroxy-2-butanone 4-phosphate synthase [Methanocaldococcus jannaschii], encoded by ribB (MJ0055)
   enzyme: 3,4-dihydroxy-2-butanone-4-phosphate synthase [Escherichia coli], encoded by ribB (b3041); cofactors: Mg2+; located in inner membrane (sensu Gram-negative Bacteria), cytosol
6. 5-amino-6-(D-ribitylamino)uracil + 1-deoxy-L-glycero-tetrulose 4-phosphate => H+ + 6,7-dimethyl-8-(1-D-ribityl)lumazine + phosphate + 2 H2O (EC 2.5.1.78; LUMAZINESYN-RXN)
   enzyme: 6,7-dimethyl-8-ribityllumazine synthase [Arabidopsis thaliana], encoded by AT2G44050 (At2g44050)
   enzyme: 6,7-dimethyl-8-ribityllumazine synthase [Escherichia coli], encoded by ribE (b0415); located in cytosol
   enzyme: 6,7-dimethyl-8-ribityllumazine synthase [Methanocaldococcus jannaschii], encoded by ribH (MJ0303)
   enzyme: 6,7-dimethyl-8-ribityllumazine synthase [Bacillus subtilis], encoded by ribH (BSU23250)
   enzyme: 6,7-dimethyl-8-ribityllumazine synthase [Saccharomyces cerevisiae], encoded by RIB4 (YOL143C)
   follows step 4
7. H+ + 2 6,7-dimethyl-8-(1-D-ribityl)lumazine => 5-amino-6-(D-ribitylamino)uracil + riboflavin (EC 2.5.1.9; RIBOFLAVIN-SYN-RXN)
   enzyme: riboflaving synthase [Bacillus subtilis], encoded by ribE (BSU23270)
   enzyme: riboflavine synthetase [Saccharomyces cerevisiae], encoded by RIB5 (YBR256C)
   enzyme: riboflavin synthase [Methanocaldococcus jannaschii], encoded by ribC (MJ1184); cofactors: Mg2+
   enzyme: riboflavin synthase [Escherichia coli], encoded by ribC (b1662); located in cytosol
   enzyme: riboflavin synthase [Arabidopsis thaliana], encoded by AT2G20690 (Q9SKU8); inhibited by riboflavin (allosteric)
8. ATP + riboflavin => FMN + ADP + H+ (EC 2.7.1.26; RIBOFLAVINKIN-RXN)
   enzyme: riboflavin kinase [Saccharomyces cerevisiae], encoded by FMN1 (YDR236C); located in mitochondrial inner membrane
   enzyme: riboflavin kinase [Arabidopsis thaliana], encoded by AT4G21470 (At4g21470)
   enzyme: riboflavin kinase [Escherichia coli], encoded by ribF (b0025); located in cytosol
   enzyme: riboflavin kinase [Bacillus subtilis], encoded by ribC (BSU16670)
   enzyme: riboflavin kinase [Homo sapiens], encoded by RFK (Q969G6)
9. FMN + ATP + H+ <=> FAD + diphosphate (EC 2.7.7.2; FADSYN-RXN)
   enzyme: FAD synthetase [Saccharomyces cerevisiae], encoded by FAD1 (YDL045C)
   enzyme: FMN adenylyltransferase [Bacillus subtilis], encoded by ribC (BSU16670)
   enzyme: FAD synthetase [Homo sapiens], encoded by FLAD1 (PP591)
   enzyme: FAD synthetase [Methanocaldococcus jannaschii], encoded by ribL (MJ1179); cofactors: Co2+; inhibited by diphosphate (competitive)
   enzyme: FMN adenylyltransferase [Escherichia coli], encoded by ribF (b0025); located in cytosol
   enzyme: FMN adenylyltransferase [Arabidopsis thaliana], encoded by AT4G21470 (At4g21470)

Genes (28): ribBA, toxB, ribA, RIB1, RIBBA, ribD, PyrD, toxE, PyrR, yigB, ybjI, ycsE, RIB3, ribB, AT2G44050, ribE, ribH, RIB4, RIB5, ribC, AT2G20690, FMN1, AT4G21470, ribF, RFK, FAD1, FLAD1, ribL

Identifier: RIBOSYN2-PWY
Synonyms: riboflavin, FMN and FAD biosynthesis; vitamin B2 biosynthesis
Pathway class: Flavin Biosynthesis
Expected taxonomic range: Viridiplantae; Bacteria
Key reactions: riboflavin synthase
References: PMID 10940330, 15208317, 24123841, 7473709

Summary:
Riboflavin is the precursor for the essential flavin cofactors FMN and FAD, which are used in a wide variety of redox reactions. Riboflavin is also known as vitamin B2, because it is an essential nutrient and can not be synthesized by mammals.

The biosynthesis of one riboflavin molecule requires one molecule of GTP and two molecules of D-ribulose 5-phosphate as substrates. The imidazole ring of GTP is hydrolytically opened, yielding a 4, 5-diaminopyrimidine which is converted to 5-amino-6-(D-ribitylamino)uracil by a sequence of deamination, side chain reduction and dephosphorylation. Condensation of 5-amino-6-(D-ribitylamino)uracil with 1-deoxy-L-glycero-tetrulose 4-phosphate obtained from D-ribulose 5-phosphate results in the formation of 6,7-dimethyl-8-(1-D-ribityl)lumazine. Dismutation of the lumazine derivative yields riboflavin and 5-amino-6-(D-ribitylamino)uracil, which is recycled in the pathway [PMID 10940330].

The riboflavin biosynthesis pathway and its enzymes are well understood, although the enzymes catalyzing the dephosphorylation of 5-amino-6-(5-phospho-D-ribitylamino)uracil has been identified only recently [PMID 24123841].

Several bifunctional enzymes are involved in this pathway in Escherichia coli and Bacillus subtilis. One bifunctional enzyme catalyzes the two steps required for converting 2,5-diamino-6-(5-phospho-D-ribosylamino)pyrimidin-4(3H)-one to 5-amino-6-(5-phospho-D-ribitylamino)uracil. Another such enzyme catalyzes the last two steps of the pathway, riboflavin kinase and FMN adenylyltransferase.

In addition, in both Escherichia coli and Bacillus subtilis riboflavin synthase/6,7-dimethyl-8-ribityllumazine synthase complex is a bifunctional enzyme complex that catalyzes the two steps leading from 5-amino-6-(D-ribitylamino)uracil and 1-deoxy-L-glycero-tetrulose 4-phosphate to riboflavin via 6,7-dimethyl-8-(1-D-ribityl)lumazine. This complex consists of a core of three α subunits and 60 β subunits arranged in an icosahedral capsid around the α trimer in the central core [PMID 7473709].

Different variations of the pathway are found in the different kingdoms of life. The enzymes catalyzing the fungal pathway are similar to the bacterial/plant ones, but there is a difference in the order in which they act. Two enzymatic steps are required to convert 2,5-diamino-6-(5-phospho-D-ribosylamino)pyrimidin-4(3H)-one to 5-amino-6-(5-phospho-D-ribitylamino)uracil - a demaination and a reduction. In bacteria and plants, the deaminase acts first, followed by the reductase (although both steps are catalyzed by a single bifunctional enzyme in some organisms) [PMID 15208317], while in fungi the reductase acts first, followed by the deaminase (see flavin biosynthesis III (fungi)). The archaeal pathway also differs in several steps (see flavin biosynthesis II (archaea)).
